Toll-like Receptors, Triggering Receptor Expressed on Myeloid Cells Family Members and Receptor for Advanced Glycation End-products in Allergic Airway Inflammation
Toll-like Receptors, Triggering Receptor Expressed on Myeloid Cells Family Members and Receptor for Advanced Glycation End-products in Allergic Airway Inflammation. Sannette C. Hall, et al. Expert Rev Respir Med. ;10(2):171-184. PMC4955846, Figure 1

Pattern recognition receptors such as TREM-1 and TLR4 can recognize both exogenous (LPS) and endogenous (HMGB-1) signals. Signaling through TLR4/2 involves activation of the MyD88 dependent pathway leading to the translocation of NFkB into the nucleus. Signaling through TREM-1 involves ligation of the DAP12 adaptor protein leading to a downstream signaling cascade, which results in the activation of pro-inflammatory transcription factors. HMGB-1 signals through its receptor RAGE, as well as TLR4 and TREM-1, which also contributes to the activation of NFkB to induce gene expression. The end result of signaling through all three pathways is the transcription of inflammatory genes, resulting in the production of mediators that contribute to increased airway inflammation. The TREM-2/DAP12 pathway may provide both inhibitory and activating signals. Phosphorylation of DAP12 leads to downstream activation of PDK-1/2, which recruits and activates Akt. Activation of PDK-1/2/Akt pathways leads to NFκB activation as well as inhibition of TLR signaling by blockade of MAPK signaling pathways.TREM – Triggering Receptor Expressed on Myeloid Cells, TREM-L – Putative TREM ligand, TLR – Toll-like receptor, RAGE – Receptor for Advanced Glycation End-products, HMGB – High Mobility Group Box, LPS – lipopolysaccharide, Syk - spleen tyrosine kinase, IRAK - interleukin-1 receptor associated kinase, TRAF - Tumor necrosis factor associated factor, PI3K - phosphatidylinositol 3 kinase, PKC – protein Kinase C, PIP2 - phosphatidylinositol 4,5 bisphosphate, PIP3 - phosphatidylinositol 3,4,5 trisphosphate, PDK – phosphoinositide-dependent kinase, PLC- phospholipase C, JAK – Janus Kinase, STAT – Signal Transducer and Activator of Transcription, SOS – Son of Sevenless, GRB – Growth factor Receptor Binding, IKK – I kappa B Kinase, ERK – Extracellular signal regulated kinase, AP - activation protein, NFAT – nuclear factor of activated T-cells, CREB - cAMP response element binding

Automatic matches of the figure's words to Homo sapiens gene names (unchecked): SYK, IRAK1, IRAK4, GRB2, TRAF6, JAK2, STAT3, PDK1
